Pathway figure: CD47/SIRPA pathway mediates cancer immune escape and immunotherapy
Paper: CD47/SIRPα pathway mediates cancer immune escape and immunotherapy. Xiao Jia, et al. Int J Biol Sci. 2021;17(13):3281-3287. PMC8416724, F2
Text mining of the figure suggests these Homo sapiens genes: MYC, CTNNB1, TCF4, QPCTL, SET, CD47, SIRPA, APCS

Caption: SIRPα-CD47 axis protects cancer cell from phagocytosis. Multiple transcription factors regulate CD47 expression in response to intracellular oncogenic activation pathways or extracellular stimuli. The new synthesized CD47 protein is delivered to the cellular surface by binding to SET/RAC complex proteins, which undergoes pyroglutamate formation by cyclotransferase-like (QPCTL) shortly after biosynthesis leading to increased phagocytosis resistance. In addition, the CD47 protein on the surface of the exosomes inhibits phagocytosis.
